# Stk10 (serine/threonine kinase 10)

Organism: Mus musculus
Source: PhosphoSitePlus kinase-substrate dataset
Notation: residue and position, then seven residues on each side, with modifiable residues in lower case

Substrates (1):
- Msn (moesin): T558 LGRDKYKtLRQIRQG in ERM_C (in vivo)
